Pathway figure: Polyphenols as Potent Epigenetics Agents for Cancer
Paper: Polyphenols as Potent Epigenetics Agents for Cancer. Peramaiyan Rajendran, et al. Int J Mol Sci. 2022 Oct;23(19):11712. PMC9570183, F1
Candidate Homo sapiens genes, from OCR of the figure and alias matching: DACT2, APC, DNMT3B

Caption: Molecular mechanism represents the role of kaempferol in epigenetic modulation during cancer and how it protects from cancer. Kaempferol protecting against cancer via a different mechanism such as inhibition of DNMT3B which prematurely degrades and blocks proteasome with MGI32 further causes autophagy via G9a inhibition and ubiquitin-mediated proteolysis; on the other hand, reactivated DACT2 inhibits Wnt-β-catenin signaling pathway and leads to impairment of the CRC cell proliferation and migration further causes epigenetic modulation and protects against cancer; increased localization of the IRE-JNK CHOP from cytosolic to the nucleus further inhibits G9a; decreased DACT2 methylation; increased unmethylated DACT2 binds directly to DNA methyltransferase DNMT1 and is involved in epigenetic modulation during cancer.
